Pathway: fatty acid biosynthesis
Organism: Clostridium botulinum (strain Kyoto / Type A2)

Class: Lipid metabolism

Member: Beta-ketoacyl-[acyl-carrier-protein] synthase III, gene fabH (CLM_4096), UniProt C1FNK7, EC 2.3.1.180
  malonyl-[ACP] + acetyl-CoA + H(+) = 3-oxobutanoyl-[ACP] + CO2 + CoA [RHEA:12080]
  Location: Cytoplasm
  Function: Catalyzes the condensation reaction of fatty acid synthesis by the addition to an acyl acceptor of two carbons from malonyl-ACP. Catalyzes the first condensation reaction which initiates fatty acid synthesis and may therefore play a role in governing the total rate of fatty acid production. Possesses both acetoacetyl-ACP synthase and acetyl transacylase activities. Its substrate specificity determines the biosynthesis of branched-chain and/or straight-chain of fatty acids.
  Evidence for the pathway: by sequence model
